Organism: Stutzerimonas stutzeri (strain A1501) (Pseudomonas stutzeri)

Sub-pathway: chorismate from D-erythrose 4-phosphate and phosphoenolpyruvate
Step 2 of 7: 3-dehydroquinate synthase, gene aroB (PST_0559), UniProt A4VH14, EC 4.2.3.4
  7-phospho-2-dehydro-3-deoxy-D-arabino-heptonate = 3-dehydroquinate + phosphate [RHEA:21968]
  Cofactors: Co(2+), Zn(2+), NAD(+)
  Location: Cytoplasm
  Function: Catalyzes the conversion of 3-deoxy-D-arabino-heptulosonate 7-phosphate (DAHP) to dehydroquinate (DHQ).
  Evidence for the pathway: by sequence model
Step 3 of 7: 3-dehydroquinate dehydratase, gene aroQ (PST_3272), UniProt A4VPK2, EC 4.2.1.10
  3-dehydroquinate = 3-dehydroshikimate + H2O [RHEA:21096]
  Evidence for the pathway: by sequence model
Step 4 of 7: Shikimate dehydrogenase (NADP(+)), gene aroE (PST_0027), UniProt A4VFI4, EC 1.1.1.25
  shikimate + NADP(+) = 3-dehydroshikimate + NADPH + H(+) [RHEA:17737]
  Evidence for the pathway: by sequence model
Step 7 of 7: Chorismate synthase, gene aroC (PST_2433), UniProt A4VM84, EC 4.2.3.5
  5-O-(1-carboxyvinyl)-3-phosphoshikimate = chorismate + phosphate [RHEA:21020]
  Cofactors: FMNH2
  Function: Catalyzes the anti-1,4-elimination of the C-3 phosphate and the C-6 proR hydrogen from 5-enolpyruvylshikimate-3-phosphate (EPSP) to yield chorismate, which is the branch point compound that serves as the starting substrate for the three terminal pathways of aromatic amino acid biosynthesis. This reaction introduces a second double bond into the aromatic ring system.
  Evidence for the pathway: by sequence model

Pathway: chorismate biosynthesis (metabolic intermediate biosynthesis) in Stutzerimonas stutzeri (strain A1501) (Pseudomonas stutzeri).
